Hypothetical metabolic pathways and reversed electron transport in the anammoxosome
Anaerobic Ammonium Oxidation: From Laboratory to Full-Scale Application. Shou-Qing Ni, et al. Biomed Res Int. 2013;2013:469360. PMC3730388, F4

Hypothetical metabolic pathways and reversed electron transport in the anammoxosome. (a) Anammox catabolism that uses nitrite as the electron acceptor for the creation of a proton motive force over the anammoxosomal membrane. (b) Proton motive force-driven reversed electron transport combines central catabolism with nitrate reductase (NAR) to generate ferredoxin for carbon dioxide reduction in the acetyl-CoA pathway. HAO, hydrazine oxidoreductase; HD, hydrazine dehydrogenase; HH, hydrazine hydrolase; NIR, nitrite oxidoreductase; Q, quinine. Light blue diamonds, cytochromes; blue arrows, reductions; pink arrows, oxidations. Figure modified, with permission, from Nature [].
